SgaR2 regulon
Streptococcus equi subsp. zooepidemicus MGCS10565, RegPrecise 3

Biological process: Ascorbate utilization
Effector: SgaB2, ascorbate-specific PTS system, EIIB component; HPr, phosphocarrier protein
Regulator family: BglG
Regulator locus tag: Sez_0126
Regulog: SgaR2 - Streptococcaceae
Regulator type: Transcription factor
Size: 3 genes in 1 operons
Method: comparative genomics reconstruction; positions are relative to the first gene's start codon

Regulated operons:
- sgaR2-sgaB2-sgaT2. Site: AAATTGTGCCCAATGG at -69 (score 5.1). Genes: sgaR2 (Sez_0126): Ascorbate utilization transcriptional regulator SgaR2, BglG family; sgaB2 (Sez_0127): Ascorbate-specific PTS system, EIIB component (EC 2.7.1.69); sgaT2 (Sez_0128): Ascorbate-specific PTS, EIIC component.
